Organism: not recorded

Reactions catalysed
α-D-Glucose + D-Galactose => α-Lactose + Water
α-Lactose + Water => D-Glucose + D-Galactose

Enzyme or complex: Lactase-phlorizin hydrolase (Lactase, LCT, UniProt E1BK89)